iSSON_1240: Exchange
Organism: Shigella sonnei Ss046
8 reactions and 5 genes.

- O-Acetyl-L-serine + Thiosulfate => Acetate + S-Sulfo-L-cysteine in the cytosol. O-acetyl-L-serine sulfhydrylase (EC 2.5.1.47), encoded by cysM. Rhea 30891, 30893; KEGG R03132; MetaNetX MNXR95415.
- 2 Reduced glutathione + Hydrogen peroxide => Oxidized glutathione + 2 H2O in the cytosol. Glutathione peridoxase (EC 1.11.1.9), encoded by btuE. Rhea 16833, 16836; KEGG R00274; MetaNetX MNXR100446.
- Agmatine [periplasm] + Putrescine [cytosol] <=> Agmatine [cytosol] + Putrescine [periplasm]. Agmatine/putrescine antiporter (periplasm), encoded by pheP. MetaNetX MNXR95553.
- 2-Hydroxyhepta-2-4-dienedioate <=> 2-Oxohept-3-ene-1,7-dioate in the cytosol. 2-hydroxyhepta-2,4-diene-1,7-dioate isomerase, encoded by hpaG. MetaNetX MNXR143163.
- 2 GTP => Cyclic diguanosine monophosphate + 2 Diphosphate in the cytosol. Diguanylate cyclase, encoded by lsrC. MetaNetX MNXR97353.
- 2-Demethylmenaquinone 8 + Glycolate => 2-Demethylmenaquinol 8 + Glyoxylate in the cytosol. Glycolate oxidase, no gene assigned. MetaNetX MNXR100341.
- Glycolate + Menaquinone 8 => Glyoxylate + Menaquinol 8 in the cytosol. Glycolate oxidase, no gene assigned. MetaNetX MNXR100340.
- Glycolate + Ubiquinone-8 => Glyoxylate + Ubiquinol-8 in the cytosol. Glycolate oxidase, no gene assigned. MetaNetX MNXR100339.